Pathway: methylglyoxal degradation
Organism: Brucella suis biovar 1 (strain 1330)

Class: Secondary metabolite metabolism

Sub-pathway: (R)-lactate from methylglyoxal
Step 2 of 2: Hydroxyacylglutathione hydrolase, gene gloB (BR1936), UniProt Q8FYE7, EC 3.1.2.6
  an S-(2-hydroxyacyl)glutathione + H2O = a 2-hydroxy carboxylate + glutathione + H(+) [RHEA:21864]
  Cofactors: Zn(2+)
  Function: Thiolesterase that catalyzes the hydrolysis of S-D-lactoyl-glutathione to form glutathione and D-lactic acid.
  Evidence for the pathway: by sequence model
